Reaction: Cadaverine + S-Adenosylmethioninamine <-> 5'-Deoxy-5'-(methylthio)adenosine + Aminopropylcadaverine (SABIO-RK)

Pyrococcus furiosus: N1-aminopropylagmatine synthase (EC 2.5.1.104), speE (Q8U4G1). Source: The first agmatine/cadaverine aminopropyl transferase: biochemical and structural characterization of an enzyme involved in polyamine biosynthesis in the hyperthermophilic archaeon Pyrococcus furiosus (PMID 17545282).
  - Cadaverine + S-Adenosylmethioninamine => 5'-Deoxy-5'-(methylthio)adenosine + Aminopropylcadaverine; rate law Michaelis-Menten; recombinant; pH 7.4, 70 °C; Km(Cadaverine) 0.003767 M, kcat/Km(Cadaverine) 550 M^-1 s^-1, concentration(S-Adenosylmethioninamine) 0.0001 M, concentration(Cadaverine) 0 to 0.009 M, kcat 2.09 s^-1
  - S-Adenosylmethioninamine + Cadaverine => Aminopropylcadaverine + 5'-Deoxy-5'-(methylthio)adenosine; rate law Michaelis-Menten; recombinant; pH 7.4, 70 °C; concentration(Cadaverine) 0.009 M, concentration(S-Adenosylmethioninamine) 0 to 0.0001 M, Km(S-Adenosylmethioninamine) 2e-05 M